ModelSEED biochemistry: compounds

(2S)-2-amino-3-{3,5-diiodo-4-[3-iodo-4-(sulfooxy)phenoxy]phenyl}propanoic acid (cpd22938): formula C15H11I3NO7S, charge -1, mass 731.0; SMILES [NH3+][C@@H](Cc1cc(I)c(Oc2ccc(OS(=O)(=O)[O-])c(I)c2)c(I)c1)C(=O)[O-]; InChIKey XBQYQXVJBNDCGY-LBPRGKRZSA-M; synonyms 3,3',5-triiodo-L-thyronine sulfate; 3,5-diiodo-O-[3-iodo-4-(sulfooxy)phenyl]-L-tyrosine; L-tyrosine, 3,5-diiodo-O-(3-iodo-4-(sulfooxy)phenyl)-; triiodothyronine sulfate; triiodothyronine sulfuric ester; MetaCyc CPD-11408; ChEBI 176511; reaction: Adenosine 3-5-bisphosphate + H+ + (2S)-2-amino-3-{3,5-diiodo-4-[3-iodo-4-(sulfooxy)phenoxy]phenyl}propanoic acid => 3-phosphoadenylylsulfate + T3 (rxn20974)
tetraiodothyroacetate ether glucuronide (cpd22939): formula C20H14I4O10, charge -2, mass 924.0; SMILES O=C([O-])Cc1cc(I)c(Oc2cc(I)c(O[C@@H]3O[C@H](C(=O)[O-])[C@@H](O)[C@H](O)[C@H]3O)c(I)c2)c(I)c1; InChIKey GYORPZQLVMNOGY-RUPWJETCSA-L; synonyms tetraiodothyroacetic acid ether glucuronide; MetaCyc CPD-11409; reaction: UDPglucuronate + TA4 => UDP + H+ + tetraiodothyroacetate ether glucuronide (rxn20975)
triiodothyroacetate ether glucuronide (cpd22940): formula C20H15I3O10, charge -2, mass 798.0; SMILES O=C([O-])Cc1cc(I)c(Oc2ccc(O[C@@H]3O[C@H](C(=O)[O-])[C@@H](O)[C@H](O)[C@H]3O)c(I)c2)c(I)c1; InChIKey VXVBZMWOWMHXTQ-KFYUBCHVSA-L; synonyms triiodothyroacetic acid ether glucuronide; MetaCyc CPD-11410; reaction: UDPglucuronate + 3,3',5-triiodothyroacetate => UDP + H+ + triiodothyroacetate ether glucuronide (rxn20981)
tetraiodothyroacetate ester glucuronide (cpd22941): formula C20H15I4O10, charge -1, mass 924.0; SMILES O=C(Cc1cc(I)c(Oc2cc(I)c(O)c(I)c2)c(I)c1)O[C@@H]1O[C@H](C(=O)[O-])[C@@H](O)[C@H](O)[C@H]1O; InChIKey XZMJVZBEXSKSSM-KFYUBCHVSA-M; synonyms tetraiodothyroacetic acid ester glucuronide; MetaCyc CPD-11411; reaction: UDPglucuronate + TA4 <=> UDP + tetraiodothyroacetate ester glucuronide (rxn20977)
triiodothyroacetate ester glucuronide (cpd22942): formula C20H16I3O10, charge -1, mass 798.0; SMILES O=C(Cc1cc(I)c(Oc2ccc(O)c(I)c2)c(I)c1)O[C@@H]1O[C@H](C(=O)[O-])[C@@H](O)[C@H](O)[C@H]1O; InChIKey FPEJNMNXCSITJO-KFYUBCHVSA-M; synonyms triiodothyroacetic acid ester glucuronide; MetaCyc CPD-11412; reaction: UDPglucuronate + 3,3',5-triiodothyroacetate <=> UDP + triiodothyroacetate ester glucuronide (rxn20979)
alpha-patchoulene (cpd22943): formula C15H24, charge 0, mass 204.0; SMILES CC1=CCC2CC3C(C)CCC13C2(C)C; InChIKey KVQOADNSNSUAJT-UHFFFAOYSA-N; MetaCyc CPD-11413; reaction: Farnesyldiphosphate <=> PPi + alpha-patchoulene (rxn20958)
beta-patchoulene (cpd22944): formula C15H24, charge 0, mass 204.0; SMILES CC1CCC2=C1CC1CCC2(C)C1(C)C; InChIKey CSKINCSXMLCMAR-UHFFFAOYSA-N; MetaCyc CPD-11414; reaction: Farnesyldiphosphate => PPi + beta-patchoulene (rxn20956)
gamma-patchoulene (cpd22945): formula C15H24, charge 0, mass 204.0; SMILES C=C1CCC2CC3C(C)CCC13C2(C)C; InChIKey SLTLKLCDQWGISZ-UHFFFAOYSA-N; MetaCyc CPD-11415; reaction: Farnesyldiphosphate <=> PPi + gamma-patchoulene (rxn20957)
N-isopropylformamide (cpd22947): formula C4H9NO, charge 0, mass 87.0; SMILES CC(C)NC=O; InChIKey KVTGAKFJRLBHLU-UHFFFAOYSA-N; MetaCyc CPD-11435
2,6-dichloro-4-nitrophenol (cpd22948): formula C6H2Cl2NO3, charge -1, mass 207.0; SMILES O=[N+]([O-])c1cc(Cl)c([O-])c(Cl)c1; InChIKey PXSGFTWBZNPNIC-UHFFFAOYSA-M; synonyms 4-nitro-2,6-dichlorophenol; DCNP; phenol, 2,6-dichloro-4-nitro-; MetaCyc CPD-11436
Noscal (cpd22949): formula C24H27NO5S, charge 0, mass 441.0; SMILES Cc1c(C)c2c(c(C)c1O)CCC(C)(COc1ccc(Cc3sc(=O)[nH]c3O)cc1)O2; InChIKey BJWJSFCBOIUATF-UHFFFAOYSA-N; synonyms Prelay; Rezulin; Romglizone; Romozin; troglitazone; MetaCyc CPD-11439
26,26,26,27,27,27-hexafluoro-1alpha,23(S),25-trihydroxyvitamin D3 (cpd22950): formula C27H38F6O4, charge 0, mass 540.0; SMILES C=C1/C(=C\C=C2/CCC[C@@]3(C)C2CCC3C(C)C[C@H](O)CC(O)(C(F)(F)F)C(F)(F)F)C[C@@H](O)C[C@@H]1O; InChIKey SVMOCCGIPIDIDM-QLWBUPQPSA-N; synonyms ST232; MetaCyc CPD-11440
4-(2-(1-(4-chlorocinnamyl)piperazin-4-yl)ethyl)benzoate (cpd22951): formula C22H25ClN2O2, charge 0, mass 384.0; SMILES O=C([O-])c1ccc(CC[NH+]2CCN(C/C=C/c3ccc(Cl)cc3)CC2)cc1; InChIKey YQIGCNRBMYEJID-OWOJBTEDSA-N; synonyms 4-(2-(1-(4-chlorocinnamyl)piperazin-4-yl)ethyl)benzoic acid; 4-(2-(4-(3-(4-chlorophenyl)-2-propenyl)-1-piperazinyl)ethyl); BM15766; MetaCyc CPD-11445
3,4,3',4'-tetradehydro-1,2,1',2'-psi,psi-carotene-1,2,1',2'-tetrol (cpd22954): formula C40H56O4, charge 0, mass 600.0; SMILES CC(/C=C/C=C(C)/C=C/C=C(C)/C=C/[C@@H](O)C(C)(C)O)=C\C=C\C=C(C)\C=C\C=C(C)\C=C\C=C(C)\C=C\[C@@H](O)C(C)(C)O; InChIKey FREWEFHGNSZGSU-GABTXSFTSA-N; synonyms oscillol; MetaCyc CPD-11451
beta-cryptoxanthin glucoside (cpd22963): formula C46H66O6, charge 0, mass 714.0; SMILES CC1=C(/C=C/C(C)=C/C=C/C(C)=C/C=C/C=C(C)/C=C/C=C(C)/C=C/C2=C(C)C[C@@H](OC3O[C@H](CO)[C@@H](O)[C@H](O)[C@H]3O)CC2(C)C)C(C)(C)CCC1; InChIKey ZHJIWERYMKQKHH-PQJRUUJVSA-N; synonyms beta-cryptoxanthin monoglucoside; MetaCyc CPD-11472
3,4-dihydroxybenzoate-spermidine (cpd22965): formula C14H25N3O3, charge 2, mass 281.0; SMILES [NH3+]CCCC[NH2+]CCCNC(=O)c1ccc(O)c(O)c1; InChIKey IMDGSDQDBBVVDA-UHFFFAOYSA-P; synonyms DHB-spermidine; MetaCyc CPD-11476
3-chloro-4-hydroxybenzoate (cpd22971): formula C7H4ClO3, charge -1, mass 172.0; SMILES O=C([O-])c1ccc(O)c(Cl)c1; InChIKey QGNLHMKIGMZKJX-UHFFFAOYSA-M; MetaCyc CPD-11498
4-fluoro-3-hydroxybenzoate (cpd22972): formula C7H4FO3, charge -1, mass 156.0; SMILES O=C([O-])c1ccc(F)c(O)c1; InChIKey QATKOZUHTGAWMG-UHFFFAOYSA-M; MetaCyc CPD-11499
CPD-11501 (cpd22974): formula C11H7O2R, charge 0; SMILES *C1=C(C)C(=O)c2ccccc2C1=O; synonyms a vitamin K; MetaCyc CPD-11501; reaction: H2O + Vitamin K1 oxide + CPD-11500 <=> O2 + CO2 + CPD-11501 + Protein-Glutamates (rxn21041)
anhydroretinol (cpd22990): formula C20H28, charge 0, mass 268.0; SMILES C=C/C(C)=C/C=C/C(C)=C/C=C1/C(C)=CCCC1(C)C; InChIKey FWNRILWHNGFAIN-OYUWDNMLSA-N; MetaCyc CPD-11536
pyrimidine-pyrimidone (6-4) photoproduct (cpd22991): MetaCyc CPD-11538
(Z)-cinnamoyl-CoA (cpd22992): formula C30H38N7O17P3S, charge -4, mass 897.0; SMILES CC(C)(COP(=O)([O-])OP(=O)([O-])OC[C@H]1O[C@@H](n2cnc3c(N)ncnc32)[C@H](O)[C@@H]1OP(=O)([O-])[O-])[C@@H](O)C(=O)NCCC(=O)NCCSC(=O)/C=C\c1ccccc1; InChIKey JVNVHNHITFVWIX-UZYBRBRXSA-J; MetaCyc CPD-11549
N-aminomethyldopa (cpd22993): formula C10H13N2O4, charge -1, mass 226.0; SMILES CC(Cc1ccc(O)c(O)c1)(NN)C(=O)[O-]; InChIKey TZFNLOMSOLWIDK-JTQLQIEISA-M; synonyms alpha-methyldopahydrazine; carbiDOPA; carbidopa; MetaCyc CPD-11550
IAA-phenylalanine (cpd22999): formula C17H15N2O2, charge -1, mass 280.0; SMILES O=C([O-])C(Cc1ccccc1)Nc1c[nH]c2ccccc12; InChIKey SOJLVIBHLQRFLT-UHFFFAOYSA-M; MetaCyc CPD-11559
C-terminal protein amino acid methyl ester (cpd23000): MetaCyc CPD-11564
protein amino acid (cpd23001): formula C2H4NO2R, charge 0; SMILES *C([NH3+])C(=O)[O-]; MetaCyc CPD-11565
(3-nitrobenzoyl)alanine (cpd23004): formula C10H10N2O5, charge 0, mass 238.0; SMILES [NH3+]C(CC(=O)c1cccc([N+](=O)[O-])c1)C(=O)[O-]; InChIKey KBJZPNMDKSNLIZ-UHFFFAOYSA-N; synonyms (m-nitrobenzoyl)alanine; MetaCyc CPD-11569
4-androstene-6alpha,17beta-diol-3-one (cpd23009): formula C19H28O3, charge 0, mass 304.0; SMILES C[C@]12CC[C@H]3[C@@H](C[C@H](O)C4=CC(=O)CC[C@@]43C)[C@@H]1CC[C@@H]2O; InChIKey XSEGWEUVSZRCBC-QXROXWLYSA-N; synonyms 6alpha-hydroxytestosterone; MetaCyc CPD-11583
N1,N8-diacetylspermidine (cpd23010): formula C11H24N3O2, charge 1, mass 229.0; SMILES CC(=O)NCCCC[NH2+]CCCNC(C)=O; InChIKey BKCVMAZDKFQPHB-UHFFFAOYSA-O; MetaCyc CPD-11585
diphenylthiocarbazone (cpd23011): formula C13H12N4S, charge 0, mass 256.0; SMILES S=C(/N=N/c1ccccc1)NNc1ccccc1; InChIKey UOFGSWVZMUXXIY-BMRADRMJSA-N; synonyms dithizone; MetaCyc CPD-11586
15-hydroxypentadecanoate (cpd23014): formula C15H29O3, charge -1, mass 258.0; SMILES O=C([O-])CCCCCCCCCCCCCCO; InChIKey BZUNJUAMQZRJIP-UHFFFAOYSA-M; synonyms omega-hydroxypentadecanoate; MetaCyc CPD-11594; ChEBI 84203; reaction: ATP + CoA + 15-hydroxypentadecanoate <=> PPi + AMP + 15-hydroxypentadecanoyl-CoA (rxn51874)
1-pentadecanol (cpd23015): formula C15H32O, charge 0, mass 228.0; SMILES CCCCCCCCCCCCCCCO; InChIKey REIUXOLGHVXAEO-UHFFFAOYSA-N; synonyms Pentadecyl alcohol; n-1-Pentadecanol; n-Pentadecanol; n-pPentadecanol; n-pentadecanol; pentadecan-1-ol; pentadecyl alcohol; MetaCyc CPD-11595; ChEBI 77468; reaction: Palmitoylglycerone phosphate + 1-pentadecanol <=> H+ + Palmitate + 1-O-pentadecylglycerone 3-phosphate (rxn51228)
1,16-hexadecandiol (cpd23016): formula C16H34O2, charge 0, mass 258.0; SMILES OCCCCCCCCCCCCCCCCO; InChIKey GJBXIPOYHVMPQJ-UHFFFAOYSA-N; synonyms 1,16-hexadecane-diol; hexadecane-1,16-diol; MetaCyc CPD-11596, CPD-17642; reaction: 2 NADPH + 2 H+ + 16-hydroxy-hexadecanoyl-CoA <=> 2 NADP + CoA + 1,16-hexadecandiol (rxn46087)
O-glucosyl-tomatidine (cpd23017): formula C33H56NO7, charge 1, mass 577.0; SMILES C[C@H]1CC[C@]2([NH2+]C1)O[C@H]1C[C@H]3[C@@H]4CC[C@H]5C[C@@H](OC6O[C@H](CO)[C@@H](O)[C@H](O)[C@H]6O)CC[C@]5(C)[C@H]4CC[C@]3(C)[C@H]1[C@@H]2C; InChIKey JDRMNHOIHYWSFN-MULVFALLSA-O; MetaCyc CPD-11598
glucosyl-ecdysteroid (cpd23022): MetaCyc CPD-11612
(R)-pipecolate (cpd23024): formula C6H11NO2, charge 0, mass 129.0; SMILES O=C([O-])[C@H]1CCCC[NH2+]1; InChIKey HXEACLLIILLPRG-RXMQYKEDSA-N; synonyms (R)-piperidine-2-carboxylate; (R)-piperidine-2-carboxylic acid; D-pipecolate; D-piperidine-2-carboxylate; D-piperidine-2-carboxylic acid; MetaCyc CPD-11619
CPD-11620 (cpd23025): formula C6H13N2O, charge 1, mass 128.0; SMILES NC(=O)[C@@H]1CCCC[NH2+]1; InChIKey XIMBESZRBTVIOD-YFKPBYRVSA-O; synonyms (S)-piperidine-2-carboxamide; MetaCyc CPD-11620; reaction: H2O + CPD-11620 => NH3 + L-Pipecolate (rxn21104)
(R)-piperidine-3-carboxylate (cpd23026): formula C6H11NO2, charge 0, mass 129.0; SMILES O=C([O-])[C@H]1CCC[NH2+]C1; InChIKey XJLSEXAGTJCILF-YFKPBYRVSA-N; synonyms (+)-hexahydronicotinic acid; (+)-nipecotate; (3S)-nipecotate; (3S)-piperidine-3-carboxylate; (S)-nipecotate; (S)-nipecotic acid; (S)-piperidine-3-carboxylate; (S)-piperidine-3-carboxylic acid; MetaCyc CPD-11627
(R)-piperazine-2-tert-butylcarboxamide (cpd23027): formula C9H20N3O, charge 1, mass 185.0; SMILES CC(C)(C)NC(=O)[C@H]1C[NH2+]CCN1; InChIKey OEZDMLLCIUSINT-SSDOTTSWSA-O; synonyms (3R)-3-(tert-butylcarbamoyl)piperazin-1-ium; (R)-N-tert-butylpiperazine-2-carboxamide; MetaCyc CPD-11632; ChEBI 60254; reaction: H2O + (R)-piperazine-2-tert-butylcarboxamide <=> (R)-Piperazine-2-carboxylic acid + tert-butylamine (rxn43373)
CPD-11633 (cpd23028): formula C5H12N3O, charge 1, mass 129.0; SMILES NC(=O)C1C[NH2+]CCN1; InChIKey BRYCUMKDWMEGMK-UHFFFAOYSA-O; synonyms (R,S)-piperazine-2-carboxamide; MetaCyc CPD-11633; reaction: H2O + CPD-11633 => NH3 + (R)-Piperazine-2-carboxylic acid (rxn21105)
L-proline-p-nitroanilide (cpd23029): formula C11H14N3O3, charge 1, mass 235.0; SMILES O=C(Nc1ccc([N+](=O)[O-])cc1)C1CCC[NH2+]1; InChIKey JWXPYNYNEUYKOW-UHFFFAOYSA-O; synonyms N-(4-nitrophenyl)pyrrolidine-2-carboxamide; MetaCyc CPD-11635
L-alaninamide (cpd23030): formula C3H9N2O, charge 1, mass 88.0; SMILES C[C@H]([NH3+])C(N)=O; InChIKey HQMLIDZJXVVKCW-REOHCLBHSA-O; synonyms (2S)-1-amino-1-oxopropan-2-aminium; L-alanine amide; MetaCyc CPD-11636; ChEBI 74169; reaction: H2O + L-alaninamide => NH3 + L-Alanine (rxn50633)
L-methioninamide (cpd23031): formula C5H13N2OS, charge 1, mass 148.0; SMILES CSCCC([NH3+])C(N)=O; InChIKey GSYTVXOARWSQSV-UHFFFAOYSA-O; synonyms L-methionine amide; MetaCyc CPD-11637
D-glutaminamide (cpd23032): formula C5H12N3O2, charge 1, mass 145.0; SMILES NC(=O)CC[C@@H]([NH3+])C(N)=O; InChIKey LCGISIDBXHGCDW-GSVOUGTGSA-O; synonyms D-glutamine amide; MetaCyc CPD-11638